Regulon: FadR regulon
Species: Pseudoalteromonas haloplanktis TAC125
Database: RegPrecise 3
Biological process: Fatty acid degradation
Effector: Palmitoyl-CoA; Oleoyl-CoA
Regulator family: GntR/Others
Regulator locus tag: PSHAa0838
Regulog: FadR - Alteromonadales
Regulator type: Transcription factor
Regulation mode: repressor (activator)
Size: 6 genes in 5 operons
Method: comparative genomics reconstruction; positions are relative to the first gene's start codon

Regulated operons:
- fadE. Site: AGGTGGTCTGACCTCTA at -31 (score 5.1). Genes: fadE (PSHAa1952): Acyl-CoA dehydrogenase, short-chain specific (EC 1.3.99.2).
- fadI-fadJ. Site: AACAGGTCAGACCTGTC at -33 (score 5.5). Genes: fadI (PSHAa0966): FadI component of anaerobic fatty acid oxidation complex; fadJ (PSHAa0967): FadJ component of anaerobic fatty acid oxidation complex.
- fadH. Site: CACAGGTTAGACCAGTT at -18 (score 4.8). Genes: fadH (PSHAa1410): 2,4-dienoyl-CoA reductase [NADPH] (EC 1.3.1.34).
- tesB. Site: TGCTGGTCTGACAAGTT at -67 (score 4.3). Genes: tesB (PSHAb0355): Acyl-CoA thioesterase.
- fadE2. Site: ATCTGGTCGGATGAGTT at -22 (score 4.3). Genes: fadE2 (PSHAb0374): Acyl-CoA dehydrogenase, short-chain specific (EC 1.3.99.2).
